EIF4E (eukaryotic translation initiation factor 4E)
Signalling relations curated in SPIKE. Organism: Homo sapiens.

Member of: eIF4F (complex); eIF4E:4E-BP (complex)
Upstream: EIF4EBP2 inhibits (-) EIF4E by physical interaction [Dilling 2002, PMID 11847216]
Upstream: EIF4EBP1 inhibits (-) EIF4E by physical interaction [Yang 2000, PMID 11146653] [Findlay 2005, PMID 15661536]
Upstream: EIF4EBP3 inhibits (-) EIF4E by physical interaction [Dilling 2002, PMID 11847216]
Upstream: MYC activates (+) EIF4E by transcription regulation [Sherr 2006, PMID 16915296] [Lin 2008, PMID 18593934]
Upstream: ELAVL1 activates (+) EIF4E by mrna stability [Topisirovic 2009, PMID 19114552]
Upstream: HNRNPK activates (+) EIF4E by transcription regulation [Lynch 2005, PMID 16024782]
Downstream: EIF4E activates (+) protein translation [Laplante 2009, PMID 19812304]
Interacts with: EIF4G1 (Y2H) [PMID 7651417, 15153109, 17145710]; EIF4EBP2 (IP) [PMID 7935836, 15550948, 16189514]; EIF4EBP1 (IP) [PMID 7935836, 12105188, 15550948, 16189514, 17353931]; EMX2 (Y2H) [PMID 17145710]; GEMIN5 (Y2H) [PMID 17145710]; G3BP1 [PMID 18005740]; PML (IP) [PMID 16189514]; MKNK1 (Y2H) [PMID 9878069, 10022874, 17145710]; SMYD2 (Y2H) [PMID 17145710, 17353931]; EIF4EBP3 (IP) [PMID 9593750, 15550948, 16189514]; EIF4G3 (IP) [PMID 16189514]; EIF4A2 (IP) [PMID 17353931]; HHEX [PMID 12554669]; VCL (IP) [PMID 16189514]; EIF4A1 (Y2H) [PMID 17145710, 17353931]; EIF4ENIF1 (IP) [PMID 16467844, 16713569]; TRAF6 (Y2H) [PMID 17145710, 17353931]; PAK2 (Y2H) [PMID 17145710, 17353931]